Curated chemical-gene interactions, Comparative Toxicogenomics Database
Organism: organism not stated

The compound results in decreased activity of protein:
- GSR (PMID 10445391)

Interactions in context:
- [MGMT protein mutant form co-treated with ABCB1 protein] results in decreased susceptibility to [the compound co-treated with O(6)-benzylguanine] (PMID 16733832)
- [MGMT protein mutant form co-treated with ABCC1 protein] results in decreased susceptibility to [the compound co-treated with O(6)-benzylguanine] (PMID 16733832)
- MGMT protein mutant form results in decreased susceptibility to [the compound co-treated with O(6)-benzylguanine] (PMID 16733832)
- MGMT protein results in decreased susceptibility to the compound (PMID 16126841)
- MGMT protein results in decreased susceptibility to [O(6)-benzylguanine co-treated with the compound] (PMID 15494421)
- MGMT results in decreased susceptibility to the compound (PMID 19048410)
- [O(6)-benzylguanine results in decreased activity of MGMT protein] which results in increased susceptibility to the compound (PMID 21955333)
- the compound inhibits the reaction [TNF protein results in increased phosphorylation of NFKBIA protein] (PMID 16863996)

Effects on cell and tissue processes:
- the compound promotes the reaction [TNF protein results in increased apoptotic process], in Hepatocytes, Cells, Cultured (PMID 16863996)
- the compound affects cell cycle, in Oligodendroglia, Stem Cells (PMID 21056994)
- [the compound results in decreased activity of GSR protein] promotes the reaction [allyl alcohol results in increased cell death], in Hepatocytes, Cells, Cultured (PMID 3421708)
- the compound affects cell differentiation, in Oligodendroglia, Stem Cells (PMID 21056994)

Compound: Carmustine (MeSH D002330)
